JUND (Homo sapiens): relations recorded in PhosphoSitePlus

JUND has its phosphorylation controlled by MAPK8 [PMID 14523011, 14676207, 15302935, 16007120, 16076903, 17001009 and 40 more].